Alpha-N-acetylneuraminide alpha-2,8-sialyltransferase (ST8SIA1, UniProt Q92185)

Organism: Homo sapiens
EC: 2.4.99.8

Function:
Involved in the production of gangliosides GD3 and GT3 from GM3; gangliosides are a subfamily of complex glycosphinglolipds that contain one or more residues of sialic acid.

Reactions catalysed:
Cytidine monophosphate N-acetylneuraminic acid + Ganglioside GM3 (d18:1/24:1(15Z)) => Cytidine monophosphate + Ganglioside GD3 (d18:1/24:1(15Z))
Cytidine monophosphate N-acetylneuraminic acid + Ganglioside GD3 (d18:1/24:1(15Z)) => Cytidine monophosphate + GT3